Organism: Acetivibrio thermocellus (strain ATCC 27405 / DSM 1237 / JCM 9322 / NBRC 103400 / NCIMB 10682 / NRRL B-4536 / VPI 7372) (Clostridium thermocellum)

Sub-pathway: acetyl-CoA from acetate
Step 1 of 2: Acetate kinase, gene ackA (Cthe_1028), UniProt O52594, EC 2.7.2.1
  acetate + ATP = acetyl phosphate + ADP [RHEA:11352]
  Cofactors: Mg(2+), Mn(2+)
  Location: Cytoplasm
  Evidence for the pathway: by sequence model
Step 2 of 2: Phosphate acetyltransferase, gene pta (Cthe_1029), UniProt O52593, EC 2.3.1.8
  acetyl-CoA + phosphate = acetyl phosphate + CoA [RHEA:19521]
  Location: Cytoplasm

Pathway: acetyl-CoA biosynthesis (metabolic intermediate biosynthesis) in Acetivibrio thermocellus (strain ATCC 27405 / DSM 1237 / JCM 9322 / NBRC 103400 / NCIMB 10682 / NRRL B-4536 / VPI 7372) (Clostridium thermocellum).
